# Isobutylphendienamide
KEGG compound C10944

## Properties
Formula: C16H21NO
Exact mass: 243.1623
Mol weight: 243.344

## Classification
Lipids > FA  Fatty acyls > FA08 Fatty amides > FA0802 N-acyl amines

## Cross-references
PubChem: 13127
ChEBI: 5990
LIPIDMAPS: LMFA08020168
NIKKAJI: J958.047F
